Subunit: FGR
Organism: Homo sapiens

Complexes listed under this subunit:
- FGR x2 [PDB; PDB:7uy0]
- Fgr-Pyk2-p190RhoGap complex: FGR, ARHGAP5, PTK2B, ARHGAP35 [Compleat; PMID 15561106]